A biosynthetic gene cluster
Organism: Anabaena sp. XSPORK2A (NCBI taxon 1771346)
Biosynthetic class: NRPS, Type I; PKS, Type I
Locus: KP761742.1. Evidence linking the locus to the compound: Correlation of genomic and metabolomic data [doi:10.1073/pnas.1510432112]
Annotation: completeness unknown, quality questionable, entry pending.

BGC also found in Anabaena sp. XPORK13A (KP761741.1) and Anabaena sp. XPORK15F (KP761740.1). Genome sequence is not available yet, but CheckM analyses shows completeness of 97.67 and contamination of 0.44.

Genes, in cluster order
- ALT22114.1 (772 aa, + strand): response regulator. predicted role: regulatory
- ALT22115.1 (404 aa, + strand): response regulator. predicted role: regulatory
- ALT22116.1 (363 aa, - strand): response regulator. predicted role: regulatory
- ALT22117.1 (573 aa, - strand): response regulator. predicted role: regulatory
- ALT22118.1 (578 aa, - strand): DNA repair protein
- ablE (ALT22119.1; 1396 aa, - strand): nonribosomal peptide synthetase. predicted role: biosynthetic; domain order Condensation_LCL - AMP-binding - PCP - Thioesterase
- ablD (ALT22120.1; 1108 aa, - strand): nonribosomal peptide synthetase. predicted role: biosynthetic; domain order Condensation_LCL - AMP-binding - PCP
- ablC (ALT22121.1; 316 aa, - strand): fatty-acid desaturase
- ablB (ALT22122.1; 1542 aa, - strand): polyketide synthase. predicted role: biosynthetic; domain order PKS_KS(Hybrid-KS) - PKS_AT - PKS_KR - PCP
- ablA (ALT22123.1; 2477 aa, - strand): nonribosomal peptide synthetase. predicted role: biosynthetic; domain order PP-binding - Aminotran_3 - Condensation_LCL - AMP-binding - PCP
- camA (ALT22124.1; 669 aa, + strand): family 10 glycosylhydrolase
- ALT22125.1 (377 aa, - strand): peptidoglycan-binding protein
- ALT22126.1 (559 aa, + strand): transposase
- ALT22127.1 (81 aa, - strand): hypothetical protein
- ALT22128.1 (111 aa, - strand): hypothetical protein
- ALT22129.1 (468 aa, - strand): lysin/chitinase
- ALT22130.1 (255 aa, - strand): hypothetical protein
- ALT22131.1 (1048 aa, - strand): transmembrane sensor-like protein

Assembly line
Module AblA on ablA (NRPS type1): condensation (LCL) - adenylation selecting Asparagine - aminotransferase - FkbM family methyltransferase - luciferase-like monooxygenase - PCP - PCP
Module ablD on ablD (NRPS type1): condensation (LCL) - adenylation selecting glycine - PCP
Module ablE on ablE (NRPS type1): condensation (LCL) - adenylation selecting glycine - hydroxylase - PCP

References: doi:10.1073/pnas.1510432112, doi:10.1371/journal.pone.0041222

This cluster makes Anabaenolysin C, Anabaenolysin D  (MIBiG BGC0002944).

Compounds
- Anabaenolysin C: C31H45N5O9, 631.3217 Da; class Lipopeptide; SMILES C=CCCCCCC/C=C/C=C/C=C/CC1NC(=O)CNC(=O)[C@H](CCC(N)=O)NC(=O)C(O)C2OC(=O)CC2NC(=O)C1O; structure evidence: NMR [doi:10.1073/pnas.1510432112, doi:10.1371/journal.pone.0041222]; database ids cyanometdb:CyanoMetDB_0077, npatlas:NPA027383
- Anabaenolysin D : C31H47N5O9, 633.3374 Da; class Lipopeptide; SMILES CCCCCCCC/C=C/C=C/C=C/CC1NC(=O)CNC(=O)[C@H](CCC(N)=O)NC(=O)C(O)C2OC(=O)CC2NC(=O)C1O; structure evidence: NMR [doi:10.1073/pnas.1510432112]; database ids npatlas:NPA027384, cyanometdb:CyanoMetDB_0079